Pathway figure: Current Advances towards 4-Hydroxybutyrate Containing Polyhydroxyalkanoates Production for Biomedical Applications
Paper: Current Advances towards 4-Hydroxybutyrate Containing Polyhydroxyalkanoates Production for Biomedical Applications. Ruchira Mitra, et al. Molecules. 2021 Dec;26(23):7244. PMC8659255, F2

Caption: Different metabolic engineering strategies to synthesize 4HB-containing PHA in Escherichia coli. When using glucose as the sole substrate, it is converted to succinyl-CoA via glycolytic pathway and TCA cycle. Succinyl-CoA is converted to succinate semialdehyde by SucD. Deletion of native sad/gabD genes prevents the conversion of succinate semialdehyde to succinate. Then, succinate semialdehyde is converted to 4-hydroxybutyric acid by 4HbD. When using γ-butyrolactone or 1, 4-butanediol as 4HB precursor, they are converted to 4-hydroxybutyric acid. 4-hydroxybutyric acid is then converted to 4HB-CoA by OrfZ. 3HB-CoA is derived from acetyl-CoA under the action of PhaA and PhaB. Finally, P4HB or P(3HB-co-4HB) is synthesized under the action of PhaC. For the synthesis of P (3HP-co-4HB), 3HP-CoA is derived from 1,3-propandiol. Under the action of PhaC, 3HP-CoA and 4HB-CoA is polymerized to form P (3HP-co-4HB). SucD, succinate semialdehyde dehydrogenase; Sad and GabD, succinate semialdehyde dehydrogenase; PhaA, β-ketothiolase; PhaB, acetoacetyl-CoA reductase; PhaC, PHA synthase; 4hbD, 4-hydroxybutyrate dehydrogenase; OrfZ, CoA transferase; DhaT, 1,3-propanediol dehydrogenase; AldD, aldehyde dehydrogenase; Pcs’, ACS domain of propionyl-CoA synthase.
